Isohexanal (cpd01585) in ModelSEED biochemistry

formula C6H12O, charge 0, mass 100.0; SMILES CC(C)CCC=O; InChIKey JGEGJYXHCFUMJF-UHFFFAOYSA-N

Synonyms: 4-Methyl valeraldehyde; 4-Methylpentanal; 4-methylpentanal; Isocaproaldehyde; isocaproaldehyde

KEGG C02373; MetaCyc 4-METHYLPENTANAL; ChEBI 17998; BiGG 4mptnl

Formed in:
- NADPH + O2 + 17alpha,20alpha-Dihydroxycholesterol => H2O + NADP + H+ + Isohexanal + 17alpha-Hydroxypregnenolone (rxn03197, EC 1.14.15.6)
- O2 + Cholesterol + Reduced adrenodoxin <=> H2O + Pregnenolone + Isohexanal + Oxidized adrenodoxin (rxn06228, EC 1.14.15.6)
- O2 + 20alpha,22beta-Dihydroxycholesterol <=> Pregnenolone + Isohexanal (rxn06536, EC 1.14.15.6)
- 3 O2 + 6 H+ + Cholesterol + 6 Reduced adrenodoxin <=> 4 H2O + Pregnenolone + Isohexanal + 6 Oxidized adrenodoxin (rxn11563, EC 1.14.15.6)
- O2 + 2 H+ + 20alpha,22beta-Dihydroxycholesterol + 2 Reduced adrenodoxin <=> 2 H2O + Pregnenolone + Isohexanal + 2 Oxidized adrenodoxin (rxn11583, EC 1.14.15.6)
- 2 O2 + 4 H+ + 17alpha,20alpha-Dihydroxycholesterol + 4 Reduced adrenodoxin <=> 3 H2O + Isohexanal + 17alpha-Hydroxypregnenolone + 4 Oxidized adrenodoxin (rxn11614, EC 1.14.15.6)
- O2 + Cholesterol + Reduced-adrenal-ferredoxins <=> H2O + Pregnenolone + Isohexanal + Oxidized-adrenal-ferredoxins (rxn17115, EC 1.14.15.6)
- NADPH + O2 + H+ + 20alpha,22beta-Dihydroxycholesterol => 2 H2O + NADP + Pregnenolone + Isohexanal (rxn26970, EC 1.14.15.6)
- O2 + 2 H+ + 20alpha,22beta-Dihydroxycholesterol + 2 Reduced-adrenal-ferredoxins <=> 2 H2O + Pregnenolone + Isohexanal + 2 Oxidized-adrenal-ferredoxins (rxn42244)
- 3 O2 + 6 H+ + Cholesterol + 6 Reduced-adrenal-ferredoxins <=> 4 H2O + Pregnenolone + Isohexanal + 6 Oxidized-adrenal-ferredoxins (rxn46439, EC 1.14.15.6)
- NADP + 4-methylpentan-1-ol <=> NADPH + H+ + Isohexanal (rxn54467)